Fumarylacetoacetase (At1g12050, UniProt Q8RW90)

Organism: Arabidopsis thaliana

Reactions catalysed:
4-Fumarylacetoacetic acid + Water => Hydrogen Ion + Fumaric acid + Acetoacetic acid